probable sensor/response regulator hybrid (PA3462)

Organism: Pseudomonas aeruginosa PAO1
Location: Cytoplasmic Membrane
General function: phosphorelay signal transduction system, signal transduction, phosphorylation
Specific function: phosphorelay sensor kinase activity, transferase activity, transferring phosphorus-containing groups, signal transducer activity